iEcSMS35_1347: Inorganic Ion Transport and Metabolism
Organism: Escherichia coli SMS-3-5
117 reactions and 78 genes.

reaction | equation | compartment | EC | gene rule | PMID
AGt3: Silver transport out via proton antiport | Silver [cytosol] + H+ [extracellular space] => Silver [extracellular space] + H+ [cytosol] | several | - | cusC [EcSMS35_0590] and cusF [EcSMS35_0591] and cusB [EcSMS35_0592] and cusA [EcSMS35_0593] | -
ARBTNR1: Aerobactin reductase | 2 Aerobactin + FADH2 => 2 Aerobactin minus Fe3 + FAD + 2 Fe2+ + 2 H+ | cytosol | - | - | -
ARBTNtpp: Aerobactin secretion (to periplasm) | Aerobactin minus Fe3 [cytosol] + H+ [periplasm] => Aerobactin minus Fe3 [periplasm] + H+ [cytosol] | several | - | - | -
FE2t3pp: Iron (Fe+2) transport out via proton antiport (periplasm) | Fe2+ [cytosol] + H+ [periplasm] => Fe2+ [periplasm] + H+ [cytosol] | several | - | fieF [EcSMS35_4355] | -
FE2abcpp: Iron (II) transport via ABC system (periplasm) | ATP [cytosol] + Fe2+ [periplasm] + H2O [cytosol] => ADP [cytosol] + Fe2+ [cytosol] + H+ [cytosol] + Phosphate [cytosol] | several | - | feoB [EcSMS35_3690] | -
FE2t2pp: Iron (II) transport in via proton symport (periplasm) | Fe2+ [periplasm] + H+ [periplasm] => Fe2+ [cytosol] + H+ [cytosol] | several | - | mntH [EcSMS35_2543] | -
FE2tpp: Iron (+2) transport in via permease (no H+) | Fe2+ [periplasm] => Fe2+ [cytosol] | several | - | zupT [EcSMS35_3337] | -
FEROpp: Ferroxidase | 4 Fe2+ + 4 H+ + O2 => 4 Iron (Fe3+) + 2 H2O | periplasm | 1.16.3.1 | cueO [EcSMS35_0133] | -
FE3abcpp: Iron (III) transport via ABC system (periplasm to cytoplasm) | ATP [cytosol] + Iron (Fe3+) [periplasm] + H2O [cytosol] => ADP [cytosol] + Iron (Fe3+) [cytosol] + H+ [cytosol] + Phosphate [cytosol] | several | 3.6.3.30 | - | -
ARBTNR2: Aerobactin reductase | 2 Aerobactin + Reduced FMN => 2 Aerobactin minus Fe3 + 2 Fe2+ + FMN + 2 H+ | cytosol | - | - | -
ARBTNR3: Aerobactin reductase | 2 Aerobactin + Reduced riboflavin => 2 Aerobactin minus Fe3 + 2 Fe2+ + 2 H+ + Riboflavin | cytosol | - | - | -
ARBTNexs: Aerobactin Fe-loading reaction (spontaneous) | Aerobactin minus Fe3 + Iron (Fe3+) => Aerobactin | extracellular space | - | none (spontaneous) | -
CA2t3pp: Calcium (Ca+2) transport out via proton antiport (periplasm) | Calcium [cytosol] + H+ [periplasm] => Calcium [periplasm] + H+ [cytosol] | several | - | EcSMS35_1924 | -
CAt6pp: Calcium / sodium antiporter (1:1) | Calcium [cytosol] + Sodium [periplasm] <=> Calcium [periplasm] + Sodium [cytosol] | several | - | EcSMS35_3492 | -
CLt3_2pp: Chloride transport out via proton antiport (2:1) (periplasm) | 2 Chloride [periplasm] + H+ [cytosol] => 2 Chloride [cytosol] + H+ [periplasm] | several | - | clcA [EcSMS35_0167] or EcSMS35_1607 | -
CPGNR1: Coprogen(Fe(III)) reductase | 2 Coprogen + FADH2 => 2 Coprogen unloaded (no Fe(III)) + FAD + 2 Fe2+ + 2 H+ | cytosol | - | - | -
CPGNUtpp: Coprogen unloaded secretion | Coprogen unloaded (no Fe(III)) [cytosol] + H+ [periplasm] => Coprogen unloaded (no Fe(III)) [periplasm] + H+ [cytosol] | several | - | - | -
CPGNUtex: Coprogen unloaded secretion (extracellular) | Coprogen unloaded (no Fe(III)) [periplasm] + H+ [periplasm] => Coprogen unloaded (no Fe(III)) [extracellular space] + H+ [cytosol] | several | - | - | -
CPGNexs: Coprogen Fe-loading reaction (spontaneaous) | Coprogen unloaded (no Fe(III)) + Iron (Fe3+) => Coprogen | extracellular space | - | none (spontaneous) | -
CPGNR2: Coprogen(Fe(III)) reductase | 2 Coprogen + Reduced FMN => 2 Coprogen unloaded (no Fe(III)) + 2 Fe2+ + FMN + 2 H+ | cytosol | - | - | -
CPGNR3: Coprogen(Fe(III)) reductase | 2 Coprogen + Reduced riboflavin => 2 Coprogen unloaded (no Fe(III)) + 2 Fe2+ + 2 H+ + Riboflavin | cytosol | - | - | -
CU1abcpp: Copper (Cu +1) ABC transporter (periplasm) | ATP [cytosol] + Cu+ [cytosol] + H2O [cytosol] => ADP [cytosol] + Cu+ [periplasm] + H+ [cytosol] + Phosphate [cytosol] | several | 3.6.3.54 | copA [EcSMS35_0527] | -
CU1Opp: Cuprous Oxidase (Cu+1) | 4 Cu+ + 4 H+ + O2 => 4 Copper + 2 H2O | periplasm | 1.16.3 | cueO [EcSMS35_0133] | -
CU2tpp: Copper transport in via permease (no H+) | Copper [periplasm] => Copper [cytosol] | several | - | zupT [EcSMS35_3337] | -
CU2abcpp: Copper (Cu+2) ABC transporter (periplasm) | ATP [cytosol] + Copper [cytosol] + H2O [cytosol] => ADP [cytosol] + Copper [periplasm] + H+ [cytosol] + Phosphate [cytosol] | several | 3.6.3.4 | zntA [EcSMS35_3752] | -
CYANSTpp: Cyanide sulfurtransferase (periplasmic) | Hydrogen cyanide + Thiosulfate => H+ + Sulfite + Thiocyanate | periplasm | 2.8.1.1 | pspE [EcSMS35_1814] | -
FDMO: FMNH2-dependent monooxygenase | Reduced FMN + Isethionic acid + O2 => FMN + Glycolaldehyde + H2O + H+ + Sulfite | cytosol | 1.14.14.5 | ssuD [EcSMS35_2184] | -
FDMO2: FMNH2-dependent monooxygenase (methanesulfonate) | Reduced FMN + Methanesulfonate + O2 => Formaldehyde + FMN + H2O + H+ + Sulfite | cytosol | 1.14.14.34, 1.14.14.5 | ssuD [EcSMS35_2184] | -
FDMO3: FMNH2-dependent monooxygenase (ethanesulfonate) | Ethanesulfonate + Reduced FMN + O2 => Acetaldehyde + FMN + H2O + H+ + Sulfite | cytosol | - | ssuD [EcSMS35_2184] | -
FDMO4: FMNH2-dependent monooxygenase (butanesulfonate) | Butanesulfonate + Reduced FMN + O2 => Butanal + FMN + H2O + H+ + Sulfite | cytosol | 1.14.14.5 | ssuD [EcSMS35_2184] | -
FDMO6: FMNH2-dependent monooxygenase (sulfoacetate) | Reduced FMN + O2 + Sulfoacetate => FMN + Glyoxylate + H2O + H+ + Sulfite | cytosol | - | ssuD [EcSMS35_2184] | -
FE3DHBZSabcpp: Ferric 2,3-dihydroxybenzoylserine transport via ABC system (periplasm) | ATP [cytosol] + Ferric 2,3-dihydroxybenzoylserine [periplasm] + H2O [cytosol] => ADP [cytosol] + Ferric 2,3-dihydroxybenzoylserine [cytosol] + H+ [cytosol] + Phosphate [cytosol] | several | - | fepB [EcSMS35_0612] and fepC [EcSMS35_0607] and fepD [EcSMS35_0610] and fepG [EcSMS35_0609] | -
FE3DHBZR: Release of Fe(III) from ferric 2,3-dihydroxybenzoylserine | Ferric 2,3-dihydroxybenzoylserine => 2,3-dihydroxybenzoylserine + Iron (Fe3+) | cytosol | - | - | -
FECRMabcpp: Ferrichrome transport via ABC system (periplasm) | ATP [cytosol] + Ferrichrome [periplasm] + H2O [cytosol] => ADP [cytosol] + Ferrichrome [cytosol] + H+ [cytosol] + Phosphate [cytosol] | several | 3.6.3.34 | fhuB [EcSMS35_0165] and fhuC [EcSMS35_0163] and fhuD [EcSMS35_0164] | -
FECRMR1: Ferrichrome reductase | FADH2 + 2 Ferrichrome => FAD + 2 Fe2+ + 2 Ferrichrome minus Fe(III) + 2 H+ | cytosol | - | - | -
FECRMUtpp: Ferrichrome (minus Fe) secretion (to periplasm) | Ferrichrome minus Fe(III) [cytosol] + H+ [periplasm] => Ferrichrome minus Fe(III) [periplasm] + H+ [cytosol] | several | - | - | -
FECRMUtex: Ferrichrome (minus Fe) secretion (to extracellular) | Ferrichrome minus Fe(III) [periplasm] + H+ [periplasm] => Ferrichrome minus Fe(III) [extracellular space] + H+ [cytosol] | several | - | - | -
FECRMexs: Ferrichrome Fe(III)-loading reaction (spontaneous) | Iron (Fe3+) + Ferrichrome minus Fe(III) => Ferrichrome | extracellular space | - | none (spontaneous) | -
FECRMR2: Ferrichrome reductase | 2 Ferrichrome + Reduced FMN => 2 Fe2+ + 2 Ferrichrome minus Fe(III) + FMN + 2 H+ | cytosol | - | - | -
FECRMR3: Ferrichrome reductase | 2 Ferrichrome + Reduced riboflavin => 2 Fe2+ + 2 Ferrichrome minus Fe(III) + 2 H+ + Riboflavin | cytosol | - | - | -
FEENTERabcpp: Fe-enterobactin transport via ABC system (periplasm) | ATP [cytosol] + Fe-enterobactin [periplasm] + H2O [cytosol] => ADP [cytosol] + Fe-enterobactin [cytosol] + H+ [cytosol] + Phosphate [cytosol] | several | 3.6.3.34 | fepB [EcSMS35_0612] and fepC [EcSMS35_0607] and fepD [EcSMS35_0610] and fepG [EcSMS35_0609] | -
ENTERES2: Enterochelin Esterase (Fe containing) | Fe-enterobactin + 3 H2O => 3 2,3-dihydroxybenzoylserine + Iron (Fe3+) + 3 H+ | cytosol | - | fes [EcSMS35_0604] | -
FEENTERR1: Fe-enterobactin reduction (Fe(III)-unloading) | FADH2 + 2 Fe-enterobactin => 2 Enterochelin + FAD + 2 Fe2+ + 2 H+ | cytosol | - | - | -
ENTERES: Enterochelin Esterase | Enterochelin + 3 H2O => 3 2,3-dihydroxybenzoylserine + 3 H+ | cytosol | 3.1.1 | fes [EcSMS35_0604] | -
ENTERH: Enterobactin hydrolase | Enterochelin + H2O => 2-3-dihydroxybenzoylserine trimer | cytosol | - | fes [EcSMS35_0604] | -
FEENTERR2: Fe-enterobactin reduction (Fe(III)-unloading) | 2 Fe-enterobactin + Reduced FMN => 2 Enterochelin + 2 Fe2+ + FMN + 2 H+ | cytosol | - | - | -
FEENTERR3: Fe-enterobactin reduction (Fe(III)-unloading) | 2 Fe-enterobactin + Reduced riboflavin => 2 Enterochelin + 2 Fe2+ + 2 H+ + Riboflavin | cytosol | - | - | -
FE3HOXabcpp: Ferric-dicitrate transport via ABC system (periplasm) | ATP [cytosol] + Fe(III)hydroxamate [periplasm] + H2O [cytosol] => ADP [cytosol] + Fe(III)hydroxamate [cytosol] + H+ [cytosol] + Phosphate [cytosol] | several | - | fhuB [EcSMS35_0165] and fhuC [EcSMS35_0163] and fhuD [EcSMS35_0164] | -
FE3HOXR1: Fe(III)hydroxamate reductase | FADH2 + 2 Fe(III)hydroxamate => FAD + 2 Fe2+ + 2 Fe(III)hydoxamate, unloaded + 2 H+ | cytosol | - | - | -
FE3HOXUtex: Fe(III)hydroxamate unloaded secretion | Fe(III)hydoxamate, unloaded [cytosol] + H+ [periplasm] => Fe(III)hydoxamate, unloaded [periplasm] + H+ [cytosol] | several | - | - | -
FE3HOXUtpp: Fe(III)hydroxamate unloaded secretion (extracellular) | Fe(III)hydoxamate, unloaded [periplasm] + H+ [periplasm] => Fe(III)hydoxamate, unloaded [extracellular space] + H+ [cytosol] | several | - | - | -
FE3HOXexs: Fe(III) hydroxamate Fe-loading reaction (spontaneaous) | Iron (Fe3+) + Fe(III)hydoxamate, unloaded => Fe(III)hydroxamate | extracellular space | - | none (spontaneous) | -
FE3HOXR2: Fe(III)hydroxamate reductase | 2 Fe(III)hydroxamate + Reduced FMN => 2 Fe2+ + 2 Fe(III)hydoxamate, unloaded + FMN + 2 H+ | cytosol | - | - | -
FE3HOXR3: Fe(III)hydroxamate reductase | 2 Fe(III)hydroxamate + Reduced riboflavin => 2 Fe2+ + 2 Fe(III)hydoxamate, unloaded + 2 H+ + Riboflavin | cytosol | - | - | -
FEENTERtex: Enterochelin transport (secretion periplasm) | Enterochelin [periplasm] + H+ [periplasm] => Enterochelin [extracellular space] + H+ [cytosol] | several | - | tolC [EcSMS35_3330] | -
FEENTERexs: Enterobactin Fe(III) binding (spontaneous) | Enterochelin + Iron (Fe3+) => Fe-enterobactin | extracellular space | - | none (spontaneous) | -
FEOXAMabcpp: Ferroxamine transport via ABC system (periplasm) | ATP [cytosol] + Generic ferrioxamine-Fe-III [periplasm] + H2O [cytosol] => ADP [cytosol] + Generic ferrioxamine-Fe-III [cytosol] + H+ [cytosol] + Phosphate [cytosol] | several | - | fhuB [EcSMS35_0165] and fhuC [EcSMS35_0163] and fhuD [EcSMS35_0164] | -
FEOXAMR1: Ferroxamine reductase | FADH2 + 2 Generic ferrioxamine-Fe-III => FAD + 2 Fe2+ + 2 Ferroxamine minus Fe(3) + 2 H+ | cytosol | - | fhuF [EcSMS35_4913] | -
FEOXAMUtpp: Ferroxamine (minus Fe3) secretion (to periplasm) | Ferroxamine minus Fe(3) [cytosol] + H+ [periplasm] => Ferroxamine minus Fe(3) [periplasm] + H+ [cytosol] | several | - | - | -
FEOXAMUtex: Ferroxamine (minus Fe3) secretion (to extracellular) | Ferroxamine minus Fe(3) [periplasm] + H+ [periplasm] => Ferroxamine minus Fe(3) [extracellular space] + H+ [cytosol] | several | - | - | -
FEOXAMexs: Ferroxamine Fe3-loading reaction (spontaneous) | Iron (Fe3+) + Ferroxamine minus Fe(3) => Generic ferrioxamine-Fe-III | extracellular space | - | none (spontaneous) | -
FEOXAMR2: Ferroxamine reductase | 2 Generic ferrioxamine-Fe-III + Reduced FMN => 2 Fe2+ + 2 Ferroxamine minus Fe(3) + FMN + 2 H+ | cytosol | - | fhuF [EcSMS35_4913] | -
FEOXAMR3: Ferroxamine reductase | 2 Generic ferrioxamine-Fe-III + Reduced riboflavin => 2 Fe2+ + 2 Ferroxamine minus Fe(3) + 2 H+ + Riboflavin | cytosol | - | fhuF [EcSMS35_4913] | -
HG2abcpp: Mercury (Hg+2) ABC transporter (periplasm) | ATP [cytosol] + H2O [cytosol] + Mercury charged 2 [cytosol] => ADP [cytosol] + H+ [cytosol] + Mercury charged 2 [periplasm] + Phosphate [cytosol] | several | - | zntA [EcSMS35_3752] | -
HG2t3pp: Mercury (Hg+2) transport out via proton antiport (periplasm) | H+ [periplasm] + Mercury charged 2 [cytosol] => H+ [cytosol] + Mercury charged 2 [periplasm] | several | - | fieF [EcSMS35_4355] | -
H2SO: Hydrogen sulfide oxidation | Hydrogen sulfide + 2 O2 => 2 H+ + Sulfate | cytosol | - | - | -
MOBDabcpp: Molybdate transport via ABC system (periplasm) | ATP [cytosol] + H2O [cytosol] + Molybdate [periplasm] => ADP [cytosol] + H+ [cytosol] + Molybdate [cytosol] + Phosphate [cytosol] | several | 3.6.3.29 | (modA [EcSMS35_0786] and modB [EcSMS35_0787] and modC [EcSMS35_0788]) or (cysA [EcSMS35_2577] and cysT [EcSMS35_2579] and cysW [EcSMS35_2578] and sbp [EcSMS35_4357]) or (cysA [EcSMS35_2577] and cysP [EcSMS35_2580] and cysT [EcSMS35_2579] and cysW [EcSMS35_2578]) | -
MG2t3_2pp: Magnesium (Mg+2) transport in/out via proton antiport (periplasm) | 2 H+ [cytosol] + Magnesium [periplasm] <=> 2 H+ [periplasm] + Magnesium [cytosol] | several | - | - | -
MG2tpp: Magnesium (+2) transport in via diffusion | Magnesium [periplasm] => Magnesium [cytosol] | several | - | corA [EcSMS35_4183] | -
MG2uabcpp: Magnesium (Mg+2) ABC transporter (ubtake, periplasm) | ATP [cytosol] + H2O [cytosol] + Magnesium [periplasm] => ADP [cytosol] + H+ [cytosol] + Magnesium [cytosol] + Phosphate [cytosol] | several | 3.6.3.2 | mgtA [EcSMS35_4723] | -
N2Otpp: Nitrious oxide transport (diffusion) | Nitrous oxide [periplasm] <=> Nitrous oxide [cytosol] | several | - | none (spontaneous) | -
NAt3_1p5pp: Sodium proton antiporter (H:NA is 1.5) (periplasm) | 3 H+ [periplasm] + 2 Sodium [cytosol] => 3 H+ [cytosol] + 2 Sodium [periplasm] | several | - | nhaB [EcSMS35_1963] | -
NAt3_2pp: Sodium proton antiporter (H:NA is 2) (periplasm) | 2 H+ [periplasm] + Sodium [cytosol] => 2 H+ [cytosol] + Sodium [periplasm] | several | - | nhaA [EcSMS35_0017] | -
NAt3pp: Sodium transport out via proton antiport (cytoplasm to periplasm) | H+ [periplasm] + Sodium [cytosol] => H+ [cytosol] + Sodium [periplasm] | several | - | mdfA [EcSMS35_0869] or EcSMS35_1924 | -
NOtpp: NO transport (diffusion) | Nitric oxide [periplasm] <=> Nitric oxide [cytosol] | several | - | none (spontaneous) | -
NH4tpp: Ammonia reversible transport (periplasm) | Ammonium [periplasm] <=> Ammonium [cytosol] | several | - | amt [EcSMS35_0495] (can also be spontaneous) | -
O2tpp: O2 transport via diffusion (periplasm) | O2 [periplasm] <=> O2 [cytosol] | several | - | none (spontaneous) | -
SELtpp: Selenate transport via proton symport (periplasm) | 2 H+ [periplasm] + Selenate [periplasm] => 2 H+ [cytosol] + Selenate [cytosol] | several | - | cysA [EcSMS35_2577] and cysP [EcSMS35_2580] and cysT [EcSMS35_2579] and cysW [EcSMS35_2578] | -
SELR: Selenate reductase | Menaquinol 8 + Selenate => H2O + Menaquinone 8 + Selenite | cytosol | - | ynfE [EcSMS35_1613] and ynfF and dmsB_1 [EcSMS35_1611] and dmsC2 [EcSMS35_1610] | -
SELGTHR: Selenate glutathione reductase | 4 Reduced glutathione + 2 H+ + Selenite => Selenodiglutathione + Oxidized glutathione + 3 H2O | cytosol | - | - | -
SELGTHR2: Selenate glutathione reductase II | Selenodiglutathione + H+ + NADPH => Glutathiolselenolate + Reduced glutathione + NADP+ | cytosol | - | - | -
SELGTHR3: Selenate glutathione reductase III | Glutathiolselenolate + NADPH => Reduced glutathione + NADP+ + Selenide | cytosol | - | - | -
ASR: Arsenate reductase | Arsenate + 2 Reduced glutathione => Arsenite + Oxidized glutathione + H2O | cytosol | 1.20.4.1 | arsC [EcSMS35_3795] and grxB [EcSMS35_2065] | -
SULabcpp: Sulfate transport via ABC system (periplasm) | ATP [cytosol] + H2O [cytosol] + Sulfate [periplasm] => ADP [cytosol] + H+ [cytosol] + Phosphate [cytosol] + Sulfate [cytosol] | several | 3.6.3.25 | (cysA [EcSMS35_2577] and cysP [EcSMS35_2580] and cysT [EcSMS35_2579] and cysW [EcSMS35_2578]) or (modA [EcSMS35_0786] and modB [EcSMS35_0787] and modC [EcSMS35_0788]) or (cysA [EcSMS35_2577] and cysT [EcSMS35_2579] and cysW [EcSMS35_2578] and sbp [EcSMS35_4357]) | -
SLNTtpp: Selenite transport via proton symport (periplasm) | H+ [periplasm] + Selenite [periplasm] => H+ [cytosol] + Selenite [cytosol] | several | - | cysA [EcSMS35_2577] and cysP [EcSMS35_2580] and cysT [EcSMS35_2579] and cysW [EcSMS35_2578] | -
SO2tpp: SO2 transport via diffusion (periplasm) | Sulfur dioxide [periplasm] <=> Sulfur dioxide [cytosol] | several | - | none (spontaneous) | -
SO4t2pp: Sulfate transport in via proton symport (periplasm to cytoplasm) | H+ [periplasm] + Sulfate [periplasm] => H+ [cytosol] + Sulfate [cytosol] | several | - | ychM [EcSMS35_1936] | -
TSULabcpp: Thiosulfate transport via ABC system (periplasm) | ATP [cytosol] + H2O [cytosol] + Thiosulfate [periplasm] => ADP [cytosol] + H+ [cytosol] + Phosphate [cytosol] + Thiosulfate [cytosol] | several | 3.6.3.25 | (cysA [EcSMS35_2577] and cysP [EcSMS35_2580] and cysT [EcSMS35_2579] and cysW [EcSMS35_2578]) or (cysA [EcSMS35_2577] and cysT [EcSMS35_2579] and cysW [EcSMS35_2578] and sbp [EcSMS35_4357]) | -
TUNGSabcpp: Tungstate transport via ABC system (periplasm) | ATP [cytosol] + H2O [cytosol] + Tungstate [periplasm] => ADP [cytosol] + H+ [cytosol] + Phosphate [cytosol] + Tungstate [cytosol] | several | 3.6.3.55 | modA [EcSMS35_0786] and modB [EcSMS35_0787] and modC [EcSMS35_0788] | -
PIt2rpp: Phosphate reversible transport via symport (periplasm) | H+ [periplasm] + Phosphate [periplasm] <=> H+ [cytosol] + Phosphate [cytosol] | several | - | pitB [EcSMS35_3272] | -
PIuabcpp: Phosphate transport via ABC system (uptake, periplasm) | ATP [cytosol] + H2O [cytosol] + Phosphate [periplasm] => ADP [cytosol] + H+ [cytosol] + 2 Phosphate [cytosol] | several | 3.6.3.27 | pstA [EcSMS35_4090] and pstB [EcSMS35_4089] and pstC [EcSMS35_4091] and pstS [EcSMS35_4092] | -
SALCHS4FEabcpp: Salmochelin S4 Fe III transport via ABC system periplasm | ATP [cytosol] + H2O [cytosol] + Salmochelin-S4-Fe-III [periplasm] => ADP [cytosol] + H+ [cytosol] + Phosphate [cytosol] + Salmochelin-S4-Fe-III [cytosol] | several | - | fepB [EcSMS35_0612] and fepC [EcSMS35_0607] and fepD [EcSMS35_0610] and fepG [EcSMS35_0609] | -
SALCHS2FEexs: Salmochelin s2 Fe III sequestration | Iron (Fe3+) + Salmochelin-S2 => Salmochelin-S2-Fe-III | extracellular space | - | none (spontaneous) | -
SALCHS4FEexs: Salmochelin S4 Fe III binding spontaneous | Iron (Fe3+) + Salmochelin-S4 => Salmochelin-S4-Fe-III | extracellular space | - | none (spontaneous) | -
SALCHS2FEabcpp: Salmochelin s2 Fe III transport via ABC system periplasm | ATP [cytosol] + H2O [cytosol] + Salmochelin-S2-Fe-III [periplasm] => ADP [cytosol] + H+ [cytosol] + Phosphate [cytosol] + Salmochelin-S2-Fe-III [cytosol] | several | - | fepB [EcSMS35_0612] and fepC [EcSMS35_0607] and fepD [EcSMS35_0610] and fepG [EcSMS35_0609] | -
CD2abcpp: Cadmium (Cd+2) ABC transporter (periplasm) | ATP [cytosol] + Cadmium [cytosol] + H2O [cytosol] => ADP [cytosol] + Cadmium [periplasm] + H+ [cytosol] + Phosphate [cytosol] | several | 3.6.3.46, 3.6.3.3 | zntA [EcSMS35_3752] | -
CD2tpp: Cadmium (+2) transport in via permease (no H+) | Cadmium [periplasm] => Cadmium [cytosol] | several | - | zupT [EcSMS35_3337] | -
CD2t3pp: Cadmium (Cd+2) transport out via proton antiport (periplasm) | Cadmium [cytosol] + H+ [periplasm] => Cadmium [periplasm] + H+ [cytosol] | several | - | fieF [EcSMS35_4355] | -
COBALT2abcpp: Cobalt (Co+2) ABC transporter (periplasm) | ATP [cytosol] + Co2+ [cytosol] + H2O [cytosol] => ADP [cytosol] + Co2+ [periplasm] + H+ [cytosol] + Phosphate [cytosol] | several | - | zntA [EcSMS35_3752] | -
COBALT2tpp: Cobalt transport in via permease (no H+) | Co2+ [periplasm] => Co2+ [cytosol] | several | - | zupT [EcSMS35_3337] or corA [EcSMS35_4183] | -
COBALT2t3pp: Cobalt (Co+2) transport out via proton antiport (periplasm) | Co2+ [cytosol] + H+ [periplasm] => Co2+ [periplasm] + H+ [cytosol] | several | - | fieF [EcSMS35_4355] | -
Kabcpp: Potassium ABC transporter (periplasm) | ATP [cytosol] + H2O [cytosol] + Potassium [periplasm] => ADP [cytosol] + H+ [cytosol] + Potassium [cytosol] + Phosphate [cytosol] | several | 3.6.3.10, 3.6.3.12 | kdpA [EcSMS35_0720] and kdpB [EcSMS35_0719] and kdpC [EcSMS35_0718] | -
Kt3pp: Potassium transport out via proton antiport (periplasm) | H+ [periplasm] + Potassium [cytosol] => H+ [cytosol] + Potassium [periplasm] | several | - | EcSMS35_1924 or mdfA [EcSMS35_0869] or kefB [EcSMS35_3632] or kefC [EcSMS35_0049] | -
Kt2pp: Potassium transport in via proton symport (periplasm) | H+ [periplasm] + Potassium [periplasm] => H+ [cytosol] + Potassium [cytosol] | several | - | (sapD [EcSMS35_1831] and trkA [EcSMS35_3585] and trkH [EcSMS35_4230]) or kch [EcSMS35_1890] or kup [EcSMS35_4115] | -
MN2t3pp: Manganese (Mn+2) transport out via proton antiport (periplasm) | H+ [periplasm] + Manganese [cytosol] => H+ [cytosol] + Manganese [periplasm] | several | - | fieF [EcSMS35_4355] | -
MN2tpp: Manganese transport in via permease (no H+) | Manganese [periplasm] => Manganese [cytosol] | several | - | zupT [EcSMS35_3337] | -
MNabc_1: Manganese Mn2 transport via ABC system periplasm | ATP [cytosol] + H2O [cytosol] + Manganese [periplasm] => ADP [cytosol] + H+ [cytosol] + Manganese [cytosol] + Phosphate [cytosol] | several | 3.6.3.35 | sitA_2 [EcSMS35_3170] and sitB_2 [EcSMS35_3171] and sitC_2 [EcSMS35_3172] and sitD_2 [EcSMS35_3173] | -
NO2t2rpp: Nitrite transport in via proton symport, reversible (periplasm) | H+ [periplasm] + Nitrite [periplasm] <=> H+ [cytosol] + Nitrite [cytosol] | several | - | nirC [EcSMS35_3649] or narK [EcSMS35_1916] | -
NO3t7pp: Nitrate transport in via nitrite antiport (periplasm) | Nitrite [cytosol] + Nitrate [periplasm] => Nitrite [periplasm] + Nitrate [cytosol] | several | - | narK [EcSMS35_1916] or narU [EcSMS35_1705] | -
NI2abcpp: Nickle (Ni+2) ABC transporter (periplasm) | ATP [cytosol] + H2O [cytosol] + Nickel [cytosol] => ADP [cytosol] + H+ [cytosol] + Nickel [periplasm] + Phosphate [cytosol] | several | 3.6.3.24 | zntA [EcSMS35_3752] | -
NI2tpp: Nickel (+2) transport in via permease (no H+) | Nickel [periplasm] => Nickel [cytosol] | several | - | corA [EcSMS35_4183] | -
NI2t3pp: Nickle (Ni+2) transport out via proton antiport (periplasm) | H+ [periplasm] + Nickel [cytosol] => H+ [cytosol] + Nickel [periplasm] | several | - | fieF [EcSMS35_4355] | -
NI2uabcpp: Nickel transport via ABC system (uptake, periplasm) | ATP [cytosol] + H2O [cytosol] + Nickel [periplasm] => ADP [cytosol] + H+ [cytosol] + Nickel [cytosol] + Phosphate [cytosol] | several | 3.6.3.24 | (nikA [EcSMS35_3760] and nikB [EcSMS35_3761] and nikC [EcSMS35_3762] and nikD [EcSMS35_3763] and nikE [EcSMS35_3764]) or mgtA [EcSMS35_4723] | -
ZN2abcpp: Zinc (Zn+2) ABC transporter, efflux (periplasm) | ATP [cytosol] + H2O [cytosol] + Zinc [cytosol] => ADP [cytosol] + H+ [cytosol] + Phosphate [cytosol] + Zinc [periplasm] | several | 3.6.3.5 | zntA [EcSMS35_3752] | -
ZN2tpp: Zinc transport in via permease (no H+) | Zinc [periplasm] => Zinc [cytosol] | several | - | zupT [EcSMS35_3337] | -
ZN2t3pp: Zinc (Zn+2) transport out via proton antiport (periplasm) | H+ [periplasm] + Zinc [cytosol] => H+ [cytosol] + Zinc [periplasm] | several | - | fieF [EcSMS35_4355] | -
ZNabcpp: Zinc (Zn+2) transport via ABC system (periplasm) | ATP [cytosol] + H2O [cytosol] + Zinc [periplasm] => ADP [cytosol] + H+ [cytosol] + Phosphate [cytosol] + Zinc [cytosol] | several | 3.6.3.5 | znuA [EcSMS35_1329] and znuB [EcSMS35_1327] and znuC [EcSMS35_1328] | -